Pathway figure: Anti-Inflammatory Drugs in Patients with Ischemic Heart Disease
Paper: Anti-Inflammatory Drugs in Patients with Ischemic Heart Disease. Ana María Pello Lázaro, et al. J Clin Med. 2021 Jul;10(13):2835. PMC8268779, F2

Caption: Relationship between lipids and IL1β activation. Lipids may induce the expression of pro-IL1β and its transformation into IL-1β. In this way, lipid-lowering therapy may decrease IL-1β expression. Canakinumab works on the same pathway blocking the effect of IL-1β, instead of modulating its expression. Reproduced from reference [], with permission. Abbreviations: ASC: adaptor protein; IL-1β: interleukin 1β; m-LDL: modified LDL; NF-kB: nuclear factor kB; NLRP3: Nod-like receptor protein 3; LDL: low-density lipoprotein; TLR: toll-like receptors.
